Lipoteichoic acid biosynthesis in Streptococcus pyogenes serotype M4 (strain MGAS10750)

Class: Cell wall biogenesis

Member: D-alanine--D-alanyl carrier protein ligase, gene dltA (MGAS10750_Spy1166), UniProt Q1J667, EC 6.2.1.54
  holo-[D-alanyl-carrier protein] + D-alanine + ATP = D-alanyl-[D-alanyl-carrier protein] + AMP + diphosphate [RHEA:55132]
  Location: Cytoplasm
  Function: Catalyzes the first step in the D-alanylation of lipoteichoic acid (LTA), the activation of D-alanine and its transfer onto the D-alanyl carrier protein (Dcp) DltC. In an ATP-dependent two-step reaction, forms a high energy D-alanyl-AMP intermediate, followed by transfer of the D-alanyl residue as a thiol ester to the phosphopantheinyl prosthetic group of the Dcp. D-alanylation of LTA plays an important role in modulating the properties of the cell wall in Gram-positive bacteria, influencing the net charge of the cell wall.
  Evidence for the pathway: by sequence model
Member: D-alanyl carrier protein, gene dltC (MGAS10750_Spy1164), UniProt Q1J669
  Location: Cytoplasm
  Function: Carrier protein involved in the D-alanylation of lipoteichoic acid (LTA). The loading of thioester-linked D-alanine onto DltC is catalyzed by D-alanine--D-alanyl carrier protein ligase DltA. The DltC-carried D-alanyl group is further transferred to cell membrane phosphatidylglycerol (PG) by forming an ester bond, probably catalyzed by DltD. D-alanylation of LTA plays an important role in modulating the properties of the cell wall in Gram-positive bacteria, influencing the net charge of the cell wall.
  Evidence for the pathway: by sequence model
